EC 2.5.1.15: dihydropteroate synthase (BRENDA) (part 5 of 5)
Reaction: (7,8-dihydropterin-6-yl)methyl diphosphate + 4-Aminobenzoate = diphosphate + 7,8-dihydropteroate

Protein in Burkholderia cenocepacia: A0A0H2XP43 [Morgan 2011]
Natural substrates and products in Burkholderia cenocepacia: (2-amino-4-hydroxy-7,8-dihydropteridin-6-yl)methyl diphosphate + 4-aminobenzoate <=> diphosphate + 7,8-dihydropteroate [Morgan 2011]
Substrates and products in Burkholderia cenocepacia: (2-amino-4-hydroxy-7,8-dihydropteridin-6-yl)methyl diphosphate + 4-aminobenzoate <=> diphosphate + 7,8-dihydropteroate (product: 7,8-dihydropteroate binding mode, overview) [Morgan 2011]
Function in Burkholderia cenocepacia: metabolism (the enzyme supports the biosynthesis of folate, a key metabolite required to support the synthesis of DNA, and proteins) [Morgan 2011]; analysis of DHPS active site and interactions with the enzyme product 7,8-dihydropteroate, overview. DHPS shows plasticity near the substrate-binding pocket and a range of loop conformations that contribute to the architecture of the DHPS active site [Morgan 2011]
Subunits in Burkholderia cenocepacia: dimer (structure and sequence comparison, overview) [Morgan 2011]
Molecular weight in Burkholderia cenocepacia: 68000 Da (recombinant enzyme, gel filtration) [Morgan 2011]
Crystal structure in Burkholderia cenocepacia: purified recombinant apo-enzyme and enzyme in complex with inhibitor sulphadoxine or product 7,8-dihydropteroate, sitting drop vapor diffusion method, mixing of 0.001 ml of protein solution, containing 7.5 mg/ml protein in 50 mM Tris-HCl, 250 mM NaCl pH 7.5, with 0.001 ml of reservoir solution, containing 0.1 M Tris-HCl, pH 8, 10% PEG 8000, 0.3 M MgCl2, 4°C, X-ray diffraction structure determinationation and analysis at 1.95-2.35 A resolution, molecular replacement and modeling [Morgan 2011]
Cloning in Burkholderia cenocepacia: recombinant expression of the His-tagged enzyme in Escherichia coli strain BL21(DE3) [Morgan 2011]
Purification in Burkholderia cenocepacia: recombinant His-tagged enzyme from Escherichia coli strain BL21(DE3)by nickel affinity chromatography and gel filtration [Morgan 2011]
Application in Burkholderia cenocepacia: medicine (DHPS is an antimicrobial therapeutic target by chemical and genetic means) [Morgan 2011]
Names used in Burkholderia cenocepacia: DHPS [Morgan 2011]

Protein in Francisella tularensis: studied in [Pemble 2010]
Natural substrates and products in Francisella tularensis: (2-amino-4-hydroxy-7,8-dihydropteridin-6-yl)methyl diphosphate + 4-aminobenzoate -> diphosphate + 7,8-dihydropteroate [Pemble 2010]
Substrates and products in Francisella tularensis: the enzyme is bifunctional exhibiting 6-hydroxymethyl-7,8-dihydropterin pyrophosphokinase, HPPK, and dihydropteroate synthase, DHPS, activities [Pemble 2010]
Inhibitors (-) in Francisella tularensis: 2-(7-amino-1-methyl-4,5-dioxo-1,4,5,6-tetrahydropyrimido[4,5-c]pyridazin-3-yl)propanoate (binding structure, interactions with the DHPS module and the HPPK module, modeling, ovverview) [Pemble 2010]; simultaneously targeting of the two modules of the bifunctional enzyme with pterin binding inhibitors [Pemble 2010]
Function in Francisella tularensis: the enzyme is bifunctional exhibiting 6-hydroxymethyl-7,8-dihydropterin pyrophosphokinase, HPPK, EC 2.7.6.3, and dihydropteroate synthase, DHPS, activities, that catalyze sequential metabolic reactions in the folate biosynthetic pathway of bacteria and lower eukaryotes, structural organization between FtHPPK and FtDHPS which are tethered together by a short linker, overview. Each active site binds substrate in the same manner observed in the monofunctional forms. Structures of the active site loops in the DHPS module [Pemble 2010]
Subunits in Francisella tularensis: monomer (1 * 50509, sequence calculation) [Pemble 2010]; primary and secondary structures of the HPPK-DHPS bifunctional enzyme, structure comparisons, three-dimensional structure, overview [Pemble 2010]
Molecular weight in Francisella tularensis: 50509 Da (1 * 50509, sequence calculation) [Pemble 2010]; 53000 Da (gel filtration, analytical sedimentation centrifugation) [Pemble 2010]
Crystal structure in Francisella tularensis: apo-enzyme, and enzyme in complex with HPPK substrate 6-hydroxymethyl-7,8-dihydropterin or inhibitor 2-(7-amino-1-methyl-4,5-dioxo-1,4,5,6-tetrahydorpyrimido[4,5-c]pyridazin-3-yl)propanoic acid, X-ray diffraction structure determination and analysis at 2.2-2.3 A resolution [Pemble 2010]
Names used in Francisella tularensis: DHPS [Pemble 2010]

Protein in Bacillus subtilis: studied in [Nasr 2020]
Natural substrates and products in Bacillus subtilis: (7,8-dihydropterin-6-yl)methyl diphosphate + 4-aminobenzoate -> diphosphate + 7,8-dihydropteroate [Nasr 2020]
Inhibitors (-) in Bacillus subtilis: (E)-2-cyano-N-(4-[[(3,4-dimethylisoxazol-5-yl)amino]sulfonyl]phenyl)-3-(ethylamino)-3-(2',3',4',6'-tetra-O-acetyl-beta-D-glucopyranosylthio)acrylamide [Nasr 2020]; (E)-2-cyano-N-(4-[[(3,4-dimethylisoxazol-5-yl)amino]sulfonyl]phenyl)-3-(ethylamino)-3-(ethylthio)-acrylamide [Nasr 2020]; (E)-2-cyano-N-(4-[[(3,4-dimethylisoxazol-5-yl)amino]sulfonyl]phenyl)-3-(ethylamino)-3-mercapto-acrylamide [Nasr 2020]; (E)-2-cyano-N-(4-[[(3,4-dimethylisoxazol-5-yl)amino]sulfonyl]phenyl)-3-(methylamino)-3-(2',3',4',6'-tetra-O-acetyl-beta-D-glucopyranosylthio)acrylamide [Nasr 2020]; (E)-2-cyano-N-(4-[[(3,4-dimethylisoxazol-5-yl)amino]sulfonyl]phenyl)-3-mercapto-3-(methylamino)acrylamide [Nasr 2020]; (E)-3-(allylamino)-2-cyano-N-(4-[[(3,4-dimethylisoxazol-5-yl)amino]sulfonyl]phenyl)-3-(2',3',4',6'-tetra-O-acetyl-beta-D-galactopyranosylthio)acrylamide [Nasr 2020]; (E)-3-(allylamino)-2-cyano-N-(4-[[(3,4-dimethylisoxazol-5-yl)amino]sulfonyl]phenyl)-3-(2',3',4',6'-tetra-O-acetyl-beta-D-glucopyranosylthio)acrylamide [Nasr 2020]; (E)-3-(allylamino)-2-cyano-N-(4-[[(3,4-dimethylisoxazol-5-yl)amino]sulfonyl]phenyl)-3-(ethylthio)-acrylamide [Nasr 2020]
Names used in Bacillus subtilis: DHPS [Nasr 2020]

Protein in Syncephalastrum racemosum: studied in [Nasr 2020]
Natural substrates and products in Syncephalastrum racemosum: (7,8-dihydropterin-6-yl)methyl diphosphate + 4-aminobenzoate -> diphosphate + 7,8-dihydropteroate [Nasr 2020]
Inhibitors (-) in Syncephalastrum racemosum: (E)-2-cyano-N-(4-[[(3,4-dimethylisoxazol-5-yl)amino]sulfonyl]phenyl)-3-(ethylamino)-3-(2',3',4',6'-tetra-O-acetyl-beta-D-glucopyranosylthio)acrylamide [Nasr 2020]; (E)-2-cyano-N-(4-[[(3,4-dimethylisoxazol-5-yl)amino]sulfonyl]phenyl)-3-(ethylamino)-3-(ethylthio)-acrylamide [Nasr 2020]; (E)-2-cyano-N-(4-[[(3,4-dimethylisoxazol-5-yl)amino]sulfonyl]phenyl)-3-(ethylamino)-3-mercapto-acrylamide [Nasr 2020]; (E)-2-cyano-N-(4-[[(3,4-dimethylisoxazol-5-yl)amino]sulfonyl]phenyl)-3-(methylamino)-3-(2',3',4',6'-tetra-O-acetyl-beta-D-glucopyranosylthio)acrylamide [Nasr 2020]; (E)-2-cyano-N-(4-[[(3,4-dimethylisoxazol-5-yl)amino]sulfonyl]phenyl)-3-mercapto-3-(methylamino)acrylamide [Nasr 2020]; (E)-3-(allylamino)-2-cyano-N-(4-[[(3,4-dimethylisoxazol-5-yl) amino]sulfonyl]phenyl)-3-(2',3',4',6'-tetra-O-acetyl-beta-D-galactopyranosylthio)acrylamide [Nasr 2020]; (E)-3-(allylamino)-2-cyano-N-(4-[[(3,4-dimethylisoxazol-5-yl)amino]sulfonyl]phenyl)-3-(2',3',4',6'-tetra-O-acetyl-beta-D-glucopyranosylthio)acrylamide [Nasr 2020]; (E)-3-(allylamino)-2-cyano-N-(4-[[(3,4-dimethylisoxazol-5-yl)amino]sulfonyl]phenyl)-3-(ethylthio)-acrylamide [Nasr 2020]
Names used in Syncephalastrum racemosum: DHPS [Nasr 2020]

Protein in Mycobacterium tuberculosis H37Rv: folP1 (P9WND1) [Nopponpunth 1999, Rao 2008]; folP2 (P9WNC9), folP1 (P9WND1) [Gengenbacher 2008]
Natural substrates and products in Mycobacterium tuberculosis H37Rv: 4-aminobenzoate + (2-amino-4-hydroxy-7,8-dihydropteridin-6-yl)methyl diphosphate -> diphosphate + 7,8-dihydropteroate [Rao 2008]
Substrates and products in Mycobacterium tuberculosis H37Rv: 2-amino-4-hydroxy-6-hydroxymethyl-7,8-dihydropteridine diphosphate + 4-aminobenzoate -> diphosphate + 7,8-dihydropteroate [Nopponpunth 1999]; binding of 6-hydroxymethyl-7,8-dihydropterin-diphosphate with KD: 117 microM, revealed by fluorescence spectroscopy [Gengenbacher 2008]; binding of dapsone (p-aminobenzoate substrate analog) with KD: 96 microM, in absence of 6-hydroxymethyl-7,8-dihydropterin-diphosphate, revealed by fluorescence spectroscopy [Gengenbacher 2008]; Rv1207 lacks dihydropteroate synthase activity in presence of 10 microM p-aminobenzoate and 10 microM 6-hydroxymethyl-7,8-dihydropterin-diphosphate, 5 mM MgCl2, 1 mM dithiothreitol, 37°C, pH 7-9.5 [Gengenbacher 2008]; binding of 6-hydroxymethyl-7,8-dihydropterin-diphosphate with KD: 4.6 microM, revealed by fluorescence spectroscopy [Gengenbacher 2008]; binding of dapsone (p-aminobenzoate substrate analog) with KD: 168 microM, in absence of 6-hydroxymethyl-7,8-dihydropterin-diphosphate, , revealed by fluorescence spectroscopy [Gengenbacher 2008]; p-aminobenzoate + 6-hydroxymethyl-7,8-dihydropterin-diphosphate -> diphosphate + 7,8-dihydropteroate (5 mM MgCl2, 1 mM dithiothreitol, 37°C, pH 7-9.5) [Gengenbacher 2008]

Protein in Lactiplantibacillus plantarum: studied in [Shiota 1969]
Natural substrates and products in Lactiplantibacillus plantarum: 2-amino-4-hydroxy-6-hydroxymethyl-7,8-dihydropteridine diphosphate + 4-aminobenzoate -> diphosphate + 7,8-dihydropteroate [Shiota 1969]; 2-amino-4-hydroxy-6-hydroxymethyl-7,8-dihydropteridine diphosphate + 4-aminobenzoylglutamate -> diphosphate + dihydrofolate [Shiota 1969]
Metals and ions in Lactiplantibacillus plantarum: Mg2+ (required to synthesize product) [Shiota 1969]
Inhibitors (-) in Lactiplantibacillus plantarum: p-aminobenzoylglutamate (weak) [Shiota 1969]
Ki in Lactiplantibacillus plantarum: 1 mM for p-aminobenzoylglutamate [Shiota 1969]
Thermal stability in Lactiplantibacillus plantarum: 60 °C (10 min, loss of activity) [Shiota 1969]
Purification in Lactiplantibacillus plantarum: precipitation with ammonium sulfate followed by column chromatography [Shiota 1969]

Protein in Hippophae rhamnoides: studied in [Arif 2016]
Natural substrates and products in Hippophae rhamnoides: (7,8-dihydropterin-6-yl)methyl diphosphate + 4-aminobenzoate -> diphosphate + 7,8-dihydropteroate [Arif 2016]
Inhibitors (-) in Hippophae rhamnoides: 7,8-dihydropteroate [Arif 2016]; dihydrofolate [Arif 2016]; tetrahydrofolate-Glu [Arif 2016]
Source tissue in Hippophae rhamnoides: fruit [Arif 2016]; leaf [Arif 2016]
Names used in Hippophae rhamnoides: HPPK-DHPS (bifunctional enzyme with hydroxymethyldihydropterin pyrophosphokinase and dihydropteroate synthase activities) [Arif 2016]

Protein in Plasmodium berghei: studied in [McCullough 1974]
Substrates and products in Plasmodium berghei: 2-amino-4-hydroxy-6-hydroxymethyl-7,8-dihydropteridine diphosphate + 4-aminobenzoate -> diphosphate + 7,8-dihydropteroate [McCullough 1974]
Inhibitors (-) in Plasmodium berghei: 4,4-Diaminodiphenyl sulfone [McCullough 1974]; Sulfadiazine [McCullough 1974]
KM in Plasmodium berghei: 0.0014 mM for 2-Amino-4-hydroxy-6-hydroxymethyl-7,8-dihydropteridine diphosphate [McCullough 1974]; 0.0028 mM for 4-Aminobenzoic acid [McCullough 1974]
pH optimum in Plasmodium berghei: 8.5 [McCullough 1974]

Protein in Haemophilus parasuis serovar: studied in [Del Rio 2005]
Natural substrates and products in Haemophilus parasuis serovar: 2-amino-4-hydroxy-6-hydroxymethyl-7,8-dihydropteridine diphosphate + 4-aminobenzoate -> diphosphate + 7,8-dihydropteroate [Del Rio 2005]
Variants in Haemophilus parasuis serovar: difference analysis in gene expression in Haemophilus parasuis serovar 1, 2, 3 and 5 [Del Rio 2005]
Cloning in Haemophilus parasuis serovar: expression in Escherichia coli [Del Rio 2005]
Names used in Haemophilus parasuis serovar: 7,8-dihydropteroate synthase [Del Rio 2005]; DHPS [Del Rio 2005]; dihydropteroate synthetase [Del Rio 2005]

Protein in Campylobacter jejuni: studied in [Gibreel 1999]
Substrates and products in Campylobacter jejuni: (7,8-dihydropterin-6-yl)methyl diphosphate + 4-aminobenzoate -> diphosphate + 7,8-dihydropteroate [Gibreel 1999]
Inhibitors (-) in Campylobacter jejuni: sulfathiazole (competitive to 4-aminobenzoate) [Gibreel 1999]
Ki in Campylobacter jejuni: 0.5 mM for sulfathiazole (resistant enzyme) [Gibreel 1999]
KM in Campylobacter jejuni: 0.00085 mM for 4-Aminobenzoate (sulfonamide resistant enzyme) [Gibreel 1999]
Cloning in Campylobacter jejuni: cloning of a sulfonamide resistant strain [Gibreel 1999]

Protein in Pneumocystis carinii: studied in [Volpe 1993, Johnson 1998]
Natural substrates and products in Pneumocystis carinii: 2-amino-4-hydroxy-6-hydroxymethyl-7,8-dihydropteridine diphosphate + 4-aminobenzoate -> diphosphate + 7,8-dihydropteroate [Volpe 1993]
Molecular weight in Pneumocystis carinii: 71500 Da (polyacrylamide gel electrophoresis) [Volpe 1993]
Cloning in Pneumocystis carinii: a single polypeptide, Fas protein, expressed in cultured Spodoptera frugiperda SF9 insect cells [Volpe 1993]
Organism in Pneumocystis carinii: QSAR studies of a series of sulfa drugs [Johnson 1998]

Protein in Mycobacterium tuberculosis variant bovis: A0A0H3MCB3 [Gengenbacher 2008]
Source tissue in Mycobacterium tuberculosis variant bovis: cell suspension culture (logarithmic growing bacteria, Western blotting) [Gengenbacher 2008]; cell suspension culture (qiescent bacteria, lower expression level under anaerobic conditions compared to nutrient starvation, Western blotting) [Gengenbacher 2008]
Names used in Mycobacterium tuberculosis variant bovis: BCG3672c [Gengenbacher 2008]; MbDHPS [Gengenbacher 2008]

Natural substrates and products in Escherichia coli B / ATCC 11303: 2-amino-4-hydroxy-6-hydroxymethyl-7,8-dihydropteridine diphosphate + 4-aminobenzoate -> diphosphate + 7,8-dihydropteroate [Roland 1979]; 2-amino-4-hydroxy-6-hydroxymethyl-7,8-dihydropteridine diphosphate + sulfamethoxazole -> diphosphate + dihydropterin-sulfamethoxazole [Roland 1979]
Substrates and products in Escherichia coli B / ATCC 11303: 2-amino-4-hydroxy-6-hydroxymethyl-7,8-dihydropteridine diphosphate + sulfathiazole -> diphosphate + dihydropterin-sulfathiazole [Roland 1979]

Protein in Pseudomonas aeruginosa: studied in [Eagon 1989]
Inhibitors (-) in Pseudomonas aeruginosa: phosphanilic acid (22% inhibition at 2.0 mM, 84% inhibition at 20 mM) [Eagon 1989]; Sulfadiazine (0.2 mM, complete inhibition) [Eagon 1989]

Protein in Proteus vulgaris: studied in [Nasr 2020]
Natural substrates and products in Proteus vulgaris: (7,8-dihydropterin-6-yl)methyl diphosphate + 4-aminobenzoate -> diphosphate + 7,8-dihydropteroate [Nasr 2020]
Names used in Proteus vulgaris: DHPS [Nasr 2020]

Protein in Helicobacter pylori SNT49: G2MFH6 [Satuluri 2020]
Natural substrates and products in Helicobacter pylori SNT49: (7,8-dihydropterin-6-yl)methyl diphosphate + 4-aminobenzoate -> diphosphate + 7,8-dihydropteroate (the enzyme catalyzes the condensation between (7,8-dihydropterin-6-yl)methyl diphosphate and 4-aminobenzoate to produce 7,8-dihydropteroate, a precursor of tetrahydrofolate. It plays a great role in folate synthesis pathway essential for amino acids biosynthesis) [Satuluri 2020]
Substrates and products in Helicobacter pylori SNT49: (7,8-dihydropterin-6-yl)methyl diphosphate + 4-aminobenzoate -> diphosphate + 7,8-dihydropteroate [Satuluri 2020]

Protein in Escherichia coli ATCC 25922: studied in [Nasr 2020]
Natural substrates and products in Escherichia coli ATCC 25922: (7,8-dihydropterin-6-yl)methyl diphosphate + 4-aminobenzoate -> diphosphate + 7,8-dihydropteroate [Nasr 2020]

Protein in Yersinia pestis KIM D27: A0A384KP04 [Nasr 2020]
Natural substrates and products in Yersinia pestis KIM D27: (7,8-dihydropterin-6-yl)methyl diphosphate + 4-aminobenzoate -> diphosphate + 7,8-dihydropteroate [Nasr 2020]

Protein in Plasmodium vivax Salvador I: A5JZS1 (A5JZS1: bifunctional 6-hydroxymethyl-7,8-dihydropterin pyrophosphokinase (HPPK) and dihydropteroate synthase, cf. EC 2.7.6.3) [Yogavel 2018]
Natural substrates and products in Plasmodium vivax Salvador I: (7,8-dihydropterin-6-yl)methyl diphosphate + 4-aminobenzoate -> diphosphate + 7,8-dihydropteroate [Yogavel 2018]

Protein in no activity in Homo sapiens: studied in [Morgan 2011]

Protein in Escherichia coli K12: folP (P0AC13) [Das 2019]

Natural substrates and products in Plasmodium vivax Salvador 1: (7,8-dihydropterin-6-yl)methyl diphosphate + 4-aminobenzoate -> diphosphate + 7,8-dihydropteroate [Yogavel 2018]

References:
[Roland 1979] Roland, S.; Ferone, R.; Harvey, R.J.; Styles, V.L.; Morrison, R.W. The characteristics and significance of sulfonamides as substrates for Escherichia coli dihydropteroate synthase (1979), J. Biol. Chem., 254, 10337-10345.
[Shiota 1969] Shiota, T.; Baugh, C.M.; Jackson, R.; Dillard, R. The enzymatic synthesis of hydroxymethyldihydropteridine pyrophosphate and dihydrofolate (1969), Biochemistry, 8, 5022-5028.
[Volpe 1993] Volpe, F.; Ballantine, S.P.; Delves, C.J. The multifunctional folic acid synthesis fas gene of Pneumocystis carinii encodes dihydroneopterin aldolase, hydroxymethyldihydropterin pyrophosphokinase and dihydropteroate synthase (1993), Eur. J. Biochem., 216, 449-458.
[McCullough 1974] McCullough, J.L.; Maren, T.H. Dihydropteroate synthetase from Plasmodium berghei: isolation, properties, and inhibition by dapsone and sulfadiazine (1974), Mol. Pharmacol., 10, 140-145.
[Johnson 1998] Johnson, T.; Khan, I.A.; Avery, M.A.; Grant, J.; Meshnick, S.R. Quantitative structure-activity relationship studies of a series of sulfa drugs as inhibitors of Pneumocystis carinii dihydropteroate synthetase (1998), Antimicrob. Agents Chemother., 42, 1454-1458.
[Gibreel 1999] Gibreel, A.; Skold, O. Sulfonamide resistance in clinical isolates of Campylobacter jejuni: mutational changes in the chromosomal dihydropteroate synthase (1999), Antimicrob. Agents Chemother., 43, 2156-2160.
[Nopponpunth 1999] Nopponpunth, V.; Sirawaraporn, W.; Greene, P.J.; Santi, D.V. Cloning and expression of Mycobacterium tuberculosis and Mycobacterium leprae dihydropteroate synthase in Escherichia coli (1999), J. Bacteriol., 181, 6814-6821.
[Eagon 1989] Eagon, R.G.; McManus, A.T. Phosphanilic acid inhibits dihydropteroate synthase (1989), Antimicrob. Agents Chemother., 33, 1936-1938.
[Del Rio 2005] Del Rio, M.L.; Navas-Mendez, J.; Gutierrez-Martin, C.B.; Rodriguez-Barbosa, J.I.; Rodriguez-Ferri, E.F. Identification of sulI allele of dihydropteroate synthase by representational difference analysis in Haemophilus parasuis serovar 2 (2005), Lett. Appl. Microbiol., 40, 436-442.
[Rao 2008] Rao, G.S.; Kumar, M. Structure-based design of a potent and selective small peptide inhibitor of Mycobacterium tuberculosis 6-hydroxymethyl-7, 8-dihydropteroate synthase: a computer modelling approach (2008), Chem. Biol. Drug Des., 71, 540-545.
[Gengenbacher 2008] Gengenbacher, M.; Xu, T.; Niyomrattanakit, P.; Spraggon, G.; Dick, T. Biochemical and structural characterization of the putative dihydropteroate synthase ortholog Rv1207 of Mycobacterium tuberculosis (2008), FEMS Microbiol. Lett., 287, 128-135.
[Morgan 2011] Morgan, R.E.; Batot, G.O.; Dement, J.M.; Rao, V.A.; Eadsforth, T.C.; Hunter, W.N. Crystal structures of Burkholderia cenocepacia dihydropteroate synthase in the apo-form and complexed with the product 7,8-dihydropteroate (2011), BMC Struct. Biol., 11, 21.
[Pemble 2010] Pemble, C.W.; Mehta, P.K.; Mehra, S.; Li, Z.; Nourse, A.; Lee, R.E.; White, S.W. Crystal structure of the 6-hydroxymethyl-7,8-dihydropterin pyrophosphokinase-dihydropteroate synthase bifunctional enzyme from Francisella tularensis (2010), PLoS ONE, 5, e14165.
[Arif 2016] Arif, S.; Khan, M.; Gardezi, S.; Abbas, Z.; Ali, G. A novel hydroxymethyldihydropterin pyrophosphokinase-dihydropteroate synthase (HPPK-DHPS) gene from a nutraceutical plant seabuckthorn, involved in folate pathway is predominantly expressed in fruit tissue (2016), Int. J. Agric. Biol., 18, 412-418.
[Nasr 2020] Nasr, T.; Bondock, S.; Ibrahim, T.M.; Fayad, W.; Ibrahim, A.B.; AbdelAziz, N.A.; Sakr, T.M. New acrylamide-sulfisoxazole conjugates as dihydropteroate synthase inhibitors (2020), Bioorg. Med. Chem., 28, 115444 .
[Das 2019] Das, B.K.; Pv, P.; Chakraborty, D. Computational insights into factor affecting the potency of diaryl sulfone analogs as Escherichia coli dihydropteroate synthase inhibitors (2019), Comput. Biol. Chem., 78, 37-52 .
[Yogavel 2018] Yogavel, M.; Nettleship, J.E.; Sharma, A.; Harlos, K.; Jamwal, A.; Chaturvedi, R.; Sharma, M.; Jain, V.; Chhibber-Goel, J.; Sharma, A. Structure of 6-hydroxymethyl-7,8-dihydropterin pyrophosphokinase-dihydropteroate synthase from Plasmodium vivax sheds light on drug resistance (2018), J. Biol. Chem., 293, 14962-14972 .
[Satuluri 2020] Satuluri, S.H.; Katari, S.K.; Pasala, C.; Amineni, U. Novel and potent inhibitors for dihydropteroate synthase of Helicobacter pylori (2020), J. Recept. Signal Transduct. Res., 40, 246-256 .